MNXR168070: reaction in the MetaNetX namespace

Reaction: octanoyl-[ACP] (MNXM1091247) + carboxyacetyl-[acyl-carrier protein] (MNXM731937) = 3-oxodecanoyl-[ACP] (MNXM1091248) + holo-[ACP] (MNXM1091285) + CO2 (MNXM13)
Not balanced or not checked.

The same reaction in each source database:
- Rhea 41852: octanoyl-[ACP] + malonyl-[ACP] + H(+) = 3-oxodecanoyl-[ACP] + holo-[ACP] + CO2
